# PPM1E
Organism: Homo sapiens
Modification: phosphorylation
Protein name: Protein phosphatase 1E

Substrates and sites (the sources may list a subunit or partner of the modifying enzyme):
1. PAK1: Ser57 [SIGNOR; PMID 11864573]; Thr423 [SIGNOR; PMID 11864573]